2,3,4,5,3',4',5'-heptachlorobiphenyl
Cavia porcellus, Comparative Toxicogenomics Database, MeSH C034559

2,3,4,5,3',4',5'-heptachlorobiphenyl results in increased activity of protein:
- AHR (PMID 25654323)
